Pathway figure: Schematic graph shows hypothetical mechanisms for cAMP and cGMP in regulation of anodal migration of cell fragments
Paper: cAMP and cGMP Play an Essential Role in Galvanotaxis of Cell Fragments. KAN ZHU, et al. J Cell Physiol. ;231(6):1291-1300. PMC5540261, F7

Caption: Schematic graph shows hypothetical mechanisms for cAMP and cGMP in regulation of anodal migration of cell fragments. Two biased signals determine the migration direction in an EF. Myosin-dependent pathway dominates in cell fragments and dictates the migration direction to the anode. cAMP and cGMP could regulate the directional signaling balance which controls galvanotaxis of cell fragments by inhibiting anodal signal and activating cathodal signal simultaneously.
